MNXR193464: CDP-abequose:alpha-L-Rha2OAc-(1->2)-alpha-D-Man-(1->2)-alpha-D-Man-(1->3)-alpha-D-Gal-PP-Und alpha-1,3-abequosyltransferase

Reaction: CDP (MNXM1102191) + alpha-D-Abe-(1->3)-alpha-L-Rha2OAc-(1->2)-alpha-D-Man-(1->2)-alpha-D-Man-(1->3)-alpha-D-Gal-di-trans,octa-cis-undecaprenyl diphosphate (MNXM1128794) + H(+) (MNXM1) = alpha-L-2OAcRha-(1->2)-alpha-D-Man-(1->2)-alpha-D-Man-(1->3)-alpha-D-Gal-di-trans,octa-cis-undecaprenyl diphosphate (MNXM1128793) + CDP-alpha-D-abequose (MNXM736336)
Mass and charge balanced.
EC numbers: 2.4.1.382 (CDP-abequose:alpha-L-Rha2OAc-(1->2)-alpha-D-Man-(1->2)-alpha-D-Man-(1->3)-alpha-D-Gal-PP-Und alpha-1,3-abequosyltransferase)

The same reaction in each source database:
- MetaCyc RXN-21849: CDP-alpha-abequose + alpha-L-Rha2OAc-(1->2)-alpha-D-Man-(1->2)-alpha-D-Man-(1->3)-alpha-D-Gal-PP-Und => CDP + alpha-Abe-(1->3)-2OAc-alpha-L-Rha-(1->2)-alpha-D-Man-(1->2)-alpha-D-Man-(1->3)-alpha-D-Gal-PP-Und + H+
- Rhea 66976: alpha-L-2OAcRha-(1->2)-alpha-D-Man-(1->2)-alpha-D-Man-(1->3)-alpha-D-Gal-di-trans,octa-cis-undecaprenyl diphosphate + CDP-alpha-D-abequose = alpha-D-Abe-(1->3)-alpha-L-Rha2OAc-(1->2)-alpha-D-Man-(1->2)-alpha-D-Man-(1->3)-alpha-D-Gal-di-trans,octa-cis-undecaprenyl diphosphate + CDP + H(+)
